Tax1bp3 (MGI:MGI:1923531)
Organism: Mus musculus
Type: Gene Ontology causal activity model

Annotated activities:
- Tax1bp3 has beta-catenin binding; input Ctnnb1 [physical interaction: PMID 12874278]
- Tax1bp3 acts causally upstream of or within negative regulation of cell population proliferation [direct assay: PMID 12874278]
Other statements:
- Tax1bp3 (located in cytoplasm) [direct assay: PMID 12874278]
- Tax1bp3 (located in nucleus) [direct assay: PMID 12874278]